Pathway: phosphatidylethanolamine biosynthesis
Organism: Salmonella paratyphi B (strain ATCC BAA-1250 / SPB7)

Class: Phospholipid metabolism

Sub-pathway: phosphatidylethanolamine from CDP-diacylglycerol
Step 2 of 2: Phosphatidylserine decarboxylase proenzyme, gene psd (SPAB_05481), UniProt A9N419, EC 4.1.1.65
  a 1,2-diacyl-sn-glycero-3-phospho-L-serine + H(+) = a 1,2-diacyl-sn-glycero-3-phosphoethanolamine + CO2 [RHEA:20828]
  Cofactors: pyruvate
  Location: Cell membrane; Peripheral membrane protein
  Evidence for the pathway: by sequence model
